ELF1 (SGD:S000001643)
Organism: Saccharomyces cerevisiae S288C
Type: Gene Ontology causal activity model

Annotated activities:
- ELF1 has RNA polymerase II complex binding [PMID 20818391]
- ELF1 acts in transcription elongation by RNA polymerase II [PMID 16260625]
- ELF1 acts in transcription initiation-coupled chromatin remodeling [PMID 16260625]
- ELF1 has zinc ion binding [PMID 30358795]
Other statements:
- ELF1 (located in nucleus) [PMID 14562095]
- ELF1 (part of transcription elongation factor complex) [PMID 20818391]